Pathway figure: Basal ganglia dysfunction and physiopathology of Parkinson’s disease
Paper: Is insulin-like growth factor-1 involved in Parkinson’s disease development?. Inma Castilla-Cortázar, et al. J Transl Med. 2020;18:70. PMC7014772, F2
Automatic matches of the figure's words to Homo sapiens gene names (unchecked): JTB

Caption: Basal ganglia dysfunction and physiopathology of Parkinson’s disease. The progressive loss of ascending dopaminergic projections is the key factor in the establishment of Parkinson’s disease. Continuous lines represent the normal function of basal ganglia; dotted lines represent the normal function of brain segments without the previous inhibition/activation pathway; and red arrows represent the alterations in basal ganglia observed in PD
